# methylglyoxal reductase
KEGG ortholog K18471
Symbol: ydjG
EC: 1.1.1.-

Reactions catalysed:
* Methylglyoxal + NADH + H+ <=> Hydroxyacetone + NAD+ (R10718)

Pathways:
* Propanoate metabolism (map00640)
* Metabolic pathways (map01100)

Genes in model organisms:
* Escherichia coli K-12 MG1655: ydjG

Cross-references:
* COG: COG0667

References:
* Jain R and Yan Y. Dehydratase mediated 1-propanol production in metabolically engineered Escherichia coli. Microb Cell Fact 10:97 (2011) doi:10.1186/1475-2859-10-97
